Pathway figure: TRAIL signaling pathway
Paper: TRAIL-Sensitizing Effects of Flavonoids in Cancer. Anderson Luiz-Ferreira, et al. Int J Mol Sci. 2023 Dec;24(23). PMC10706592, F1
Possible Homo sapiens genes, matched automatically to the figure's text: BAX, XIAP, FADD, BID

Caption: Schematic representation of the TRAIL signaling pathway. Depending on the cell type, TRAIL can induce apoptosis by activating the extrinsic or intrinsic pathway. Binding to DR4 and/or DR5 induces trimerization of the receptor, a prerequisite for the assembly of DISC. The Fas-associated death domain (FADD) adapter protein is recruited to the death domain of the TRAIL receptor through its own death domain, and FADD recruits pro-caspase-8 to the DISC through interaction with the death effector domain (DED), triggering proteolytic activation of caspase-8. Upon the release of DISC, active caspase-8 homodimers activate the effector caspase-3 to induce apoptosis. The activated caspase-8 activates the pro-apoptotic protein BID by proteolytic removal. Once activated (tBID), and with the participation of BAX and/or BAK, this protein induces mitochondrial outer membrane permeabilization (MOMP) and the subsequent release of cytochrome C, which forms an apoptosome with Apaf-1 and caspase-9, activating effector caspase-3. c-FLIP binds to caspase-8 and prevents its activation. Members of the IAP family (e.g., XIAP, survivin, IAP 1/2) negatively regulate caspase activation and can be inactivated by SMAC. Created with BioRender.com
